Caption: Schematic representation of synthesis, release and action of catecholamines and the respective metabolites released from cardiac paraganglioma and drugs that act on the catecholamine pathway. The α-adrenoceptor and β-adrenoceptor blockers reducethe effects of catecholamines on end organs such as blood vessels, heart and others that harbour adrenoceptors. Metyrosine blocks the rate-limiting step in catecholamine synthesis by inhibiting tyrosine hydroxylase. Calcium channel blockers cause smooth muscle relaxation in the blood vessel. Ivabradine, an If current inhibitor, acts on the sinoatrial node (SA node), thereby targeting the chronotropic effect of catecholamines at SA node. Agents such as sympathomimetic drugs (ephedrine, caffeine, amphetamine and nicotine) cause displacement of norepinephrine from the stores (vesicular sequestration, dominant mechanism indicated by bold arrow) and partly by inhibiting monoamine oxidase (MAO). MAO inhibitors block the conversion of catecholamines to dihydroxyphenylglycol (DHPG), thereby increasing the concentrations of norepinephrine. Antidepressants such as selective-norepinephrine re-uptake inhibitors, and tricyclic antidepressants that inhibit norepinephrine re-uptake leading to increased concentration of norepinephrine. RBC, red blood cell.
Paper: Comprehensive review of evaluation and management of cardiac paragangliomas. Sri Harsha Tella, et al. Heart. ;106(16):1202-1210. PMC7482425, F2
Pathway figure: Synthesis, release and action of catecholamines and the respective metabolites released from cardiac paraganglioma and drugs that act on the catecholamine pathway
